5alpha-Androstane-3,17-dione
KEGG compound C00674
Also called: Androstanedione

## Properties
Formula: C19H28O2
Exact mass: 288.2089
Mol weight: 288.42

## Reactions
5alpha-Androstane-3,17-dione + Acceptor <=> Androstenedione + Reduced acceptor (R01834, EC 1.3.99.5)
Androsterone + NAD+ <=> 5alpha-Androstane-3,17-dione + NADH + H+ (R02476, EC 1.1.1.209, 1.1.1.213)
Androsterone + NADP+ <=> 5alpha-Androstane-3,17-dione + NADPH + H+ (R02477, EC 1.1.1.209, 1.1.1.213)
Epiandrosterone + NAD+ <=> 5alpha-Androstane-3,17-dione + NADH + H+ (R09956, EC 1.1.1.51)
5alpha-Androstane-3,17-dione + NADP+ <=> Androstenedione + NADPH + H+ (R10242, EC 1.3.1.22)
5alpha-Androstane-3,17-dione + NADPH + H+ <=> Dihydrotestosterone + NADP+ (R13220, EC 1.1.1.51, 1.1.1.64)
5alpha-Androstane-3,17-dione + NADH + H+ <=> Dihydrotestosterone + NAD+ (R13221, EC 1.1.1.51)

## Pathways
Steroid hormone biosynthesis (map00140)
Steroid degradation (map00984)
Metabolic pathways (map01100)
Microbial metabolism in diverse environments (map01120)

## Classification
Lipids > ST  Sterol lipids > ST02 Steroids > ST0202 C19 steroids (androgens) and derivatives

## Cross-references
CAS: 846-46-8
PubChem: 3943
ChEBI: 15994
LIPIDMAPS: LMST02020085
PDB-CCD: 5SD[PDBj]
J-GLOBAL: J38.549B
